Selected drug (chemotherapy) resistance mechanisms
Extracellular Matrix Cues Regulate Mechanosensing and Mechanotransduction of Cancer Cells. Claudia Tanja Mierke, et al. Cells. 2024 Jan;13(1). PMC10777970, F6

Selected drug (chemotherapy) resistance mechanisms. The ECM-related factors, such as collagen, elastin, hyaluronic acid, tenascin-C, cancer-associated fibroblasts (CAFs), fibronectin, and laminin, can lead to abnormal vascularization/high fibrosis (altered physical barriers) and altered signal transduction due to changed ECM proteins (adhesion-related issues), and altered interplay between the ECM and PCSCs can hinder the effectiveness of chemotherapy. Chemotherapy causes fibrosis and altered vascularization in PDACs that change the pH, and induce hypoxia and stiffness, which affect drug movement. Most ECM proteins promote chemoresistance through activation of EMT and oncogenic signal transduction pathways, like MAPK, PI3K, and YAP. PCSC and their interaction with the ECM are also key drivers of resistance to chemotherapy

Possible Homo sapiens genes, matched automatically to the figure's text: MAPK8, MAPK9, MAPK10, ITK, SLC22A3, PIK3CA, PIK3CB, PIK3CD, PIK3CG, PIK3R3, PIK3R4, PIK3R5, PIK3R6, PIK3R1, PIK3R2, ABCB1, TBC1D9, MAPK1, MAPK3, MAPK11, MAPK12, MAPK13, MAPK14, YAP1
